Pathway figure: Active ingredients of Radix Codonopsis exert anticancer effects in gastric and livercancer
Paper: Radix Codonopsis: a review of anticancer pharmacological activities. Cai-Yue Liu, et al. Front Pharmacol. 2024;15(NA). PMC11747557, F6
Candidate Homo sapiens genes, from OCR of the figure and alias matching: NDUFA13, MICE, BAX

Caption: The active ingredients of Radix Codonopsis exert anticancer effects in gastric and livercancer. Stigmasterol was shown to inhibit tumor growth in mice. It was found that theincrease of IFN-y+ CD8+ T cells and Treg cells and the upregulation of Caspase3, Bax and P53 expression led to the death of tumor cells. luteolin can inhibit the proliferation, invasionand promote apoptosis of gastric cancer cells by inhibiting cMet/Akt/ERK signaling pathway
